Reaction: All-trans-Phytofluene (MNXM148438) + NADP(+) (MNXM5) = Zeta-Carotene (MNXM726185) + NADPH (MNXM738702)
Not balanced or not checked.
Compounds:
- All-trans-Phytofluene (MNXM148438; biggM:phytfl)
- NADP(+) (MNXM5; chebi:58349), C21H25N7O17P3, charge -3, SMILES NC(=O)C1=CC=C[N+]([C@@H]2O[C@H](COP(=O)([O-])OP(=O)([O-])OC[C@H]3O[C@@H](N4C=NC5=C4N=CN=C5N)[C@H](OP(=O)([O-])[O-])[C@@H]3O)[C@@H](O)[C@H]2O)=C1
- Zeta-Carotene (MNXM726185; biggM:zcarote)
- NADPH (MNXM738702; chebi:57783), C21H26N7O17P3, charge -4, SMILES NC(=O)C1=CN([C@@H]2O[C@H](COP(=O)([O-])OP(=O)([O-])OC[C@H]3O[C@@H](N4C=NC5=C4N=CN=C5N)[C@H](OP(=O)([O-])[O-])[C@@H]3O)[C@@H](O)[C@H]2O)C=CC1

The same reaction in each source database:
- BiGG: H+ + Nicotinamide adenine dinucleotide phosphate - reduced + Zeta-Carotene = Nicotinamide adenine dinucleotide phosphate + All-trans-Phytofluene

Names: Phytofluene dehydrogenase

Source identifiers: BiGG PDS2_1
MetaNetX MNXR160472
